glucosinolate activation

Organisms with evidence: Arabidopsis thaliana col, Arabidopsis thaliana ler, Crambe hispanica abyssinica, Raphanus sativus
Source: MetaCyc

Reaction steps:
1. a glucosinolate + H2O => a thiohydroximate-O-sulfate + D-glucopyranose (EC 3.2.1.147; RXN-8134)
   enzyme: thioglucoside glucohydrolase, gene not recorded (protein myrosinase + myrosinase); activated by L-ascorbate; inhibited by sulfate (competitive)
   enzyme: thioglucoside glucohydrolase, gene not recorded (protein myrosinase); activated by L-ascorbate
   enzyme: thioglucoside glucohydrolase [Arabidopsis thaliana], encoded by TGG1 (At5g26000), TGG2 (At5g25980)
2. a thiohydroximate-O-sulfate => an isothiocyanate + sulfate + H+ (RXN-8135; spontaneous)
3. an aliphatic glucosinolate + H2O => a thiohydroximate-O-sulfate + D-glucopyranose (EC 3.2.1.147; RXN-18217)
   enzyme: aliphatic glucosinolate glucohydrolase [Arabidopsis thaliana], encoded by TGG2 (At5g25980), TGG1 (At5g26000)
4. a thiohydroximate-O-sulfate => a nitrile + sulfate + S0 + H+ (EC 4.8.1.e; RXN-8136)
   enzyme: nitrile-specifier protein, gene not recorded (protein nitrile-specifier protein NSP3)
   enzyme: thiohydroximate-O-sulfate sulfohydrolase (nitrile-forming) [Arabidopsis thaliana], encoded by ESP (At1g54040); cofactors: Fe2+
   enzyme: nitrile-specifier protein [Arabidopsis thaliana], encoded by NSP2, NSP3, NSP1, NSP4, NSP5
5. an alkenyl-glucosinolate + H2O => a thiohydroximate-O-sulfate with a terminal alkene + D-glucopyranose (EC 3.2.1.147; RXN-18216)
   enzyme: alkenyl glucosinolate glucohydrolase [Arabidopsis thaliana], encoded by TGG1 (At5g26000), TGG2 (At5g25980)
6. a thiohydroximate-O-sulfate with a terminal alkene => an epithionitrile + sulfate + H+ (EC 4.8.1.f; RXN-8137)
   enzyme: alkenyl thiohydroximate-O-sulfate sulfohydrolase (epithionitrile-forming) [Arabidopsis thaliana], encoded by ESP (At1g54040); cofactors: Fe2+

Genes (8): TGG1, TGG2, ESP, NSP2, NSP3, NSP1, NSP4, NSP5

Identifier: PWY-5267
Synonyms: glucosinolate hydrolysis; glucosinolate breakdown; glucosinolate degradation
Pathway class: Glucosinolate Activation; Metabolic Clusters
Expected taxonomic range: Bacteria; Brassicales
References: PMID 16640593, 18458837, 11752388, 4130022, 15845404

Summary:
Glucosinolates are substituted β-thioglucoside N-hydroxysulfates, formed by certain planst from any one of eight amino acids, namely, alanine, valine, leucine, isoleucine, phenylalanine, methionine, tyrosine and tryptophan. Over 115 naturally occurring glucosinolates have been identified [Hayes, 2008]. Much of the diversity amongst glucosinolates arises from the addition of different sized alkyl groups to the side chain of the amino acids, principally valine, phenylalanine and methionine.

Glucosinolates are found prominently in the order Brassicaceae, which includes cabbage, mustard, oilseed rape, broccoli, and the model plant Arabidopsis, and are responsible for the typical sharp taste and odor of these plants.

The glucosinolates are hydrolyzed by the plant to compounds that are toxic to herbivores, and play an important role in plant defense. The hydrolysis of is catalyzed by myrosinases (b-thioglucoside glucohydrolase, EC 3.2.1.147 ), enzymes that are physically segregated from glucosinolates within the intact plant in specialized ''myrosin'' cells, and are brought into contact by tissue damage [Bones96].

The products of the myrosinase reaction are unstable aglycons, thiohydroximate-O-sulfates, that decompose to different types of products, depending on the the chemical nature of the side chain of the parent glucosinolate and the conditions of hydrolysis. Products include nitriles, isothiocyanates, thiocyanates, oxazolidine-2-thiones, and epithionitriles.

Glucosinolates with an aliphatic side chain are generally hydrolyzed to yield isothiocyanates at a neutral pH. However, acidic pH or the presence of Fe2+ ions favors the production of nitriles [Gil80].

In some plants, additional proteins are involved in glucosinolate hydrolysis. For example, it has been shown that the presence of an epithiospecifier protein (ESP) results in conversion of thiohydroximate-O-sulfates to bioactive nitriles or epithionitriles [PMID 11752388]. If the parent glucosinolate possessed a terminal alkene group, epithionitriles are formed (by transfer of the sulfur atom from the basic glucosinolate backbone to the terminal alkene residue of the side chain), whereas other glucosinolates are converted to simple nitriles. The protein appears to have no catalytic activity in the absence of myrosinase [PMID 4130022, 11752388, 15845404].

In the absence of ESP, as in some Capparales species, isothiocynates are the only breakdown products [PMID 11752388].
